Left side:
- 2-naphthol: CHEBI:10432; formula C10H8O, charge 0; SMILES Oc1ccc2ccccc2c1
- 3'-phosphoadenylyl sulfate [3'-phosphonato-5'-adenylyl sulfate(4−)]: CHEBI:58339; formula C10H11N5O13P2S, charge -4; SMILES Nc1ncnc2c1ncn2[C@@H]1O[C@H](COP(=O)([O-])OS(=O)(=O)[O-])[C@@H](OP(=O)([O-])[O-])[C@H]1O
Right side:
- 2-naphthyl sulfate [2-naphthyl sulfate(1−)]: CHEBI:167170; formula C10H7O4S, charge -1; SMILES O=S(=O)([O-])Oc1ccc2ccccc2c1
- adenosine 3',5'-bisphosphate [adenosine 3',5'-bismonophosphate(4−)]: CHEBI:58343; formula C10H11N5O10P2, charge -4; SMILES Nc1ncnc2c1ncn2[C@@H]1O[C@H](COP(=O)([O-])[O-])[C@@H](OP(=O)([O-])[O-])[C@H]1O
- H(+) [hydron]: CHEBI:15378; formula H, charge 1; SMILES [H+]
Reaction SMILES (left to right): OC1=CC2=CC=CC=C2C=C1.NC1=NC=NC2=C1N=CN2[C@@H]1O[C@H](COP(=O)([O-])OS(=O)(=O)[O-])[C@@H](OP(=O)([O-])[O-])[C@H]1O>>O=S(=O)([O-])OC1=CC=C2C=CC=CC2=C1.NC1=NC=NC2=C1N=CN2[C@@H]1O[C@H](COP(=O)([O-])[O-])[C@@H](OP(=O)([O-])[O-])[C@H]1O.[H+]
Status: approved, chemically balanced.

Enzymes curated in Swiss-Prot (1 proteins, 1 organisms):
- Caenorhabditis elegans: ssu-1, Sulfotransferase ssu-1 (Q9U2Z2; experimental; PMID:16567400)

Literature: PMID:16567400

These participants make up RHEA:66572: 2-naphthol + 3'-phosphoadenylyl sulfate = 2-naphthyl sulfate + adenosine 3',5'-bisphosphate + H(+)
Gene Ontology function: GO:0004062 aryl sulfotransferase activity
Specific form of: a phenol + 3'-phosphoadenylyl sulfate = an aryl sulfate + adenosine 3',5'-bisphosphate + H(+) (RHEA:12164)
